# 1,4-beta-D-Mannan
KEGG compound C02492

Properties
  Formula: (C6H10O5)n

Reactions
  GDP-mannose + 1,4-beta-D-Mannan <=> GDP + 1,4-beta-D-Mannan (R00890, EC 2.4.1.-)
  1,4-beta-D-Mannan + (n-1) H2O <=> n D-Mannose (R01332, EC 3.2.1.25, 3.2.1.78)
  1,4-beta-D-Mannan + H2O <=> 1,4-beta-D-Mannooligosaccharide + 1,4-beta-D-Mannan (R08612, EC 3.2.1.78)

Pathways
  Fructose and mannose metabolism (map00051)
  Metabolic pathways (map01100)

Comment
  Same as: G10532

Cross-references
  PubChem: 5504
  ChEBI: 27857
